octaprenyl diphosphate biosynthesis

Organisms with evidence: Aeromonas hydrophila, Arthrobacter nicotianae, Arthrobacter ureafaciens, Azotobacter vinelandii, Bordetella pertussis, Brevibacterium iodinum, Brevibacterium linens, Brevibacterium sterolicum, Corynebacterium diphtheriae, Corynebacterium flavescens, Corynebacterium kutscheri, Corynebacterium pseudotuberculosis, Corynebacterium renale, Corynebacterium ulcerans, Corynebacterium xerosis, Cupriavidus necator, Deinococcus radiodurans, Ectothiorhodospira haloalkaliphila, Enterobacter aerogenes, Escherichia coli K-12 substr. MG1655, Halobacterium salinarum, Halobacterium sp. NCIMB 763, Halococcus morrhuae, Haloferax volcanii, Halorubrum saccharovorum, Halorubrum trapanicum, Lactobacillus mali, Micrococcus luteus, Nocardia asteroides, Nocardia brasiliensis, Nocardia farcinica, Nocardia transvalensis, Nocardia vaccinii, Pimelobacter simplex, Proteus mirabilis, Proteus vulgaris, Rhodococcus corynebacterioides, Rhodococcus equi, Rhodococcus erythropolis, Rhodococcus fascians, Rhodococcus rhodnii, Rhodococcus rhodochrous, Rhodococcus ruber, Rubrivivax gelatinosus, Salinivibrio costicola, Serratia marcescens, Staphylococcus aureus, Stenotrophomonas maltophilia, Streptomyces gardneri, Thermus aquaticus, Thermus thermophilus, Virgibacillus pantothenticus, Xanthomonas campestris, Xanthomonas citri, Xanthomonas oryzae, Yersinia pseudotuberculosis
Source: MetaCyc

Identifier: PWY-5783
Pathway class: All-trans Polyprenyl Diphosphate Biosynthesis
Part of: polyisoprenoid biosynthesis (E. coli); superpathway of menaquinol-8 biosynthesis I; superpathway of demethylmenaquinol-8 biosynthesis I; superpathway of ubiquinol-8 biosynthesis (early decarboxylation)
Linked pathways: all-trans-octaprenyl diphosphate -> demethylmenaquinol-8 biosynthesis I; (2E,6E)-farnesyl diphosphate -> trans, trans-farnesyl diphosphate biosynthesis; all-trans-octaprenyl diphosphate -> demethylmenaquinol-8 biosynthesis I -> ubiquinol-8 biosynthesis (early decarboxylation)
Expected taxonomic range: Eukaryota; Bacteria; Archaea
References: PMID 7022156, 11583838

Summary:
In this pathway multiple units of isopentenyl diphosphate (IPP) undergo a series of polymerizations to form a polyisoprenoid chain.

The sequential addition of isoprenyl units to (2E,6E)-farnesyl diphosphate is performed by polyprenyl diphosphate synthase enzymes such as the Escherichia coli enzyme octaprenyl diphosphate synthase.

Additional isoprenoid units are added to a maximal length that is determined by the specific enzyme. Most organisms generate polyprenyl chains of predominantly one length. Once completed, the polyprenyl chain is incorporated into other molecules, such as quinones. The enzyme that attaches the polyprenyl chain to the quinone precursor molecule does not have a preference towards a particular length. Thus, the length of the polyprenyl chain in the mature quinone molecule is determined by the predominant polyprenyl diphosphate synthase enzyme of the organism.

In most organisms there is one type of a predominant quinone, with a specific polyprenyl chain length. However, most organisms also have minor amounts of quinones with a different polyprenyl chain length. Quinones containing chains of 8 prenyl units are found in all kingdoms of life. They are particularly common among the Archaea (in the form of menaquinone-8) and the Enterobacteriaceae. For a review detailing the distribution of polyprenyl chain length in different bacteria, see [PMID 7022156].

In Escherichia coli K-12 the initial addition of two isoprenyl units to form (2E,6E)-farnesyl diphosphate is catalyzed by geranyl diphosphate synthase / farnesyl diphosphate synthase, encoded by ispA. Additional isoprenoid units are added sequentially to a maximal length of 8 units by octaprenyl diphosphate synthase, encoded by ispB.

Reactions in order:
1. (2E,6E)-farnesyl diphosphate + 5 isopentenyl diphosphate => all-trans-octaprenyl diphosphate + 5 diphosphate (EC 2.5.1.90; RXN-8992)
   enzyme: all-trans-octaprenyl-diphosphate synthase [Escherichia coli], encoded by ispB (b3187); cofactors: Mg2+; located in cytosol
   enzyme: octaprenyl diphosphate synthase, gene not recorded (protein solanesyl diphosphate synthase monomer)

Genes (1): ispB
